SEED subsystem: Iron acquisition in Streptococcus

Functional roles, each with the reactions it catalyses.

Iron compound ABC uptake transporter ATP-binding protein
  rxn05188: H2O [inside] + ATP [inside] + Ferrichrome [outside] => ADP [inside] + Phosphate [inside] + H+ [inside] + Ferrichrome [inside]
Iron compound ABC uptake transporter permease protein
  rxn05188: H2O [inside] + ATP [inside] + Ferrichrome [outside] => ADP [inside] + Phosphate [inside] + H+ [inside] + Ferrichrome [inside]
Iron compound ABC uptake transporter substrate-binding protein
  rxn05188: H2O [inside] + ATP [inside] + Ferrichrome [outside] => ADP [inside] + Phosphate [inside] + H+ [inside] + Ferrichrome [inside]

Class: Virulence > Iron Scavenging Mechanisms